SORL1 (sortilin related receptor 1)
Homo sapiens, PhosphoSitePlus regulatory sites

Protein type: Cell surface; Membrane protein, integral; Receptor, misc.
UniProt: Q92673

Modified sites with a known effect (1):
- S2206 phosphorylation: APMITGFsDDVPMVI | function: molecular association, regulation; protein processing | protein binding: GGA1 (induced) | note: necessary for SORL1 ectodomain shedding | PMID 20015111; 21147781
